Curated chemical-gene interactions, Comparative Toxicogenomics Database
Organism: Rattus norvegicus

Effects on cell and tissue processes:
- the compound results in increased calcium-mediated signaling, in Myocytes, Cardiac, Cells, Cultured (PMID 9769226)
- [Sodium Fluoride affects metabolic process] which results in decreased abundance of the compound, in Serum (PMID 34089294)

Compound: Veratrine (MeSH D014702)
